NMS-873
organism not stated, Comparative Toxicogenomics Database, MeSH C000623013

NMS-873 results in decreased activity of protein:
- VCP (PMID 28494016)
